MPHOSPH6 (M-phase phosphoprotein 6)
Signalling relations curated in SPIKE. Organism: Homo sapiens.

- Interacts with: EIF3G (IP) [PMID 16189514]; GDF9 (IP) [PMID 16169070]; ARHGAP18 (Y2H) [PMID 17145710]; LRIF1 (Y2H) [PMID 16169070]; KNSTRN (Y2H) [PMID 17145710]; DNM2 (Y2H) [PMID 17145710]; MTREX (Y2H) [PMID 17145710]; DYNLRB1 (IP) [PMID 16189514]; EXOSC10 (Y2H) [PMID 17145710]; ZHX1 (IP) [PMID 16169070, 16713569]; RPS20 (Y2H) [PMID 17145710]; SNX9 (IP) [PMID 16189514]; APLP1 (IP) [PMID 16169070]; ERG28 (IP) [PMID 16169070]; RIF1 (Y2H) [PMID 17145710]; THOP1 (IP) [PMID 16189514]; TLE1 (IP) [PMID 16169070]; AATF (IP) [PMID 16189514]; TP53 (IP) [PMID 16169070, 16713569]; PARN (Y2H) [PMID 17145710]; FTL (IP) [PMID 16189514]; UNC119 (IP) [PMID 16169070]